# Methionine aminopeptidase (gene MAP1D, UniProt Q2HJ25, BMDBP00796)

Organism: Bos taurus
Type: enzyme
General function: Translation, ribosomal structure and biogenesis
Specific function: Removes the N-terminal methionine from nascent proteins. The N-terminal methionine is often cleaved when the second residue in the primary sequence is small and uncharged (Met-Ala-, Cys, Gly, Pro, Ser, Thr, or Val).

## Associated metabolites
Cobalt